A lipid-related gene of Arabidopsis thaliana (LIPID MAPS Proteome Database).

GO process: defense response (IEA); response to biotic stimulus (IEA)
Domains: Bet_v_I_dom; MLP_dom; START-like domain

This is AT1G14930, polyketide cyclase/dehydrase and lipid transport superfamily protein (Arabidopsis thaliana).